variant code 0 - work in progress
variant code -1 - no operon
variant code 1 - operon present (alsS, alsD, alsR)
variant code 1.2 - operon present, but no alsR
variant code 2 - alsS and alsD present but NOT in operon





M C Renna, N Najimudin, L R Winik, and S A Zahler
Regulation of the Bacillus subtilis alsS, alsD, and alsR genes involved in post-exponential-phase production of acetoin.J Bacteriol. 1993 June; 175(12): 38633875.


In Lactococcus lactis subsp. lactis Il1403 alsS is present fig|272623.1.peg.1218 and alsD is duplicated and present (fig|272623.1.peg.1139 and fig|272623.1.peg.1263) but NOT as operon any more.
In Lactococcus lactis subsp. cremoris SK11 (JGI)alsS is missing but the alsD duplicates (fig|1359.2.peg.1850 and fig|1359.2.peg.1550) are still there.

Literature:
Regulation of the Bacillus subtilis alsS, alsD, and alsR genes involved in post-exponential-phase production of acetoin. Renna MC Journal of bacteriology 1993 Jun, PMID 7685336

These are the curators' notes on the SEED subsystem Alpha-acetolactate operon.